2-carboxy-1,4-naphthoquinone phytyltransferase (ABC4, UniProt Q0WUA3)

Organism: Arabidopsis thaliana
EC: 2.5.1.130

Function:
2-carboxy-1,4-naphthoquinone phytyltransferase is an enzyme localized to the chloroplast membrane that catalyzes a reaction in the phylloquinol biosynthesis pathway whereby phytyl diphosphate and 2-carboxy-1,4-naphthoquinone are converted into demethylphylloquinone.

Reactions catalysed:
Phytyl diphosphate + 2-carboxy-1,4-naphthoquinone + Hydrogen Ion => Demethylphylloquinone + Carbon dioxide + Pyrophosphate